Organism: Bdellovibrio bacteriovorus (strain ATCC 15356 / DSM 50701 / NCIMB 9529 / HD100)

Sub-pathway: 7,8-dihydroneopterin triphosphate from GTP
Step 1 of 1: GTP cyclohydrolase FolE2, gene folE2 (Bd2446), UniProt Q6MKE9, EC 3.5.4.16
  GTP + H2O = 7,8-dihydroneopterin 3'-triphosphate + formate + H(+) [RHEA:17473]
  Function: Converts GTP to 7,8-dihydroneopterin triphosphate.
  Evidence for the pathway: by sequence model

Pathway: 7,8-dihydroneopterin triphosphate biosynthesis (cofactor biosynthesis) in Bdellovibrio bacteriovorus (strain ATCC 15356 / DSM 50701 / NCIMB 9529 / HD100).
